One subsystem of Capuani2015 - Human Core Catabolic Network (BioModels MODEL1506170000), a genome-scale metabolic model of Homo sapiens: 1 reaction.

1. series of lumped reactions to make cysteine from serine and metathione
   L-Methionine + L-Serine + CoA + 4 ATP + NAD+ + 4 H2O => L-Cysteine + Succinyl-CoA + 4 ADP + 4 Phosphate + 4 H+ + NADH + Ammonium + Methyl_group  (model)

Subsystem: Not an actual reaction